Regulon: IXR1 regulon (part 2 of 3)
Species: Saccharomyces cerevisiae S288c
Database: YEASTRACT+
Systematic name: YKL032C
Product: DNA-binding transcription repressor IXR1
Targets: 4944 genes: 125 with DNA binding evidence, 4913 with expression evidence, 94 with both
Sign: positive means that the factor raises the gene's expression

CYC2, GYP1, UFE1, SKI7, ATX2, WHI5, OST3, TCB1, RPS7A, YOR102W, CAT5, SMP3, DDP1, MPC54, GSP2, LIP5, RFC1, HER1, KIN4, MET7, ENV9, GPN2, RBL2, HEM4, SNU66,
MRS2, MSC6, SNX3, YOR364W, FEX2, YPL264C, VIK1, ATG41, MMT2, RSA1, POS5, RTC6, ATG29, FRK1, CAR1, YPL080C, YTA6, UBP16, BTS1, TRM44, SMA1, TFC8, YPR015C, DSS4, EAF3,
LTP1, MRL1, ASR1, MET16, BSP1, HDA3, SEC23, BOL1, SFT2, AVT5, RPS8A, HAP3, ECM15, PDX3, AKL1, GWT1, ICS3, SMC3, ARG2, BNA3, RTT101, LOH1, YJL114W, MIP6

Microarray analysis - WT vs TF Deletion (indirect evidence; Vizoso-Vázquez 2012, PMID 22189861). Strain BY4741. Condition: Grown in SC medium with defined amino acid supplements and 2% glucose at 30 °C, in Erlenmeyer flasks filled to 40% volume and shaken at 250 rpm. Transcription factor gene deletion. Genes negatively regulated (321):
PHO3, FES1, MEC1, YBR137W, YSW1, TDP1, YBR284W, SPS22, RER1, YCR001W, SRD1, RIM1, FIG2, MPH2, YDL241W, LRG1, GUD1, PHO13, GYP7, SSB1, WHI4, FMP45, YDL221W, CDC13, RRI1,
TRM8, MGT1, ASF2, YDL162C, CMR1, MSH5, CCT4, SCM3, SRF1, PCL2, YDL114W, YDL096C, NUR1, MCH1, DIA3, NHP10, RAD61, DAS2, RPS11A, REG1, ENA5, ENA1, TMN2, APC4, ARO1,
FIN1, YCF1, YDR149C, STB3, YDR278C, PMT7, SUM1, RAD34, YCG1, TFC6, ESF1, DIT2, RAD30, HKR1, SNX41, CYM1, YDR431W, GLY1, SPF1, YEL028W, YEL010W, YEL008W, AIM11, GLO3, COM2,
PEA2, TMT1, YER188W, SNO3, YFL051C, YFL019C, BLM10, YFR018C, ATG18, ULI1, IRC6, YPS5, ZRT1, YGL217C, NCS6, AIM14, RPL1B, RPS2, COQ8, ARO5, YBP2, SCW11, ATE1, PUF4, BRP1,
BUD9, ERG25, FHN1, VPS62, YGR164W, CBP4, TDH3, XKS1, CCH1, ARN2, VMR1, DED81, MYO1, YHI9, SMF2, HXT1, SFB3, TDA11, MTG2, OYE2, SKN7, BAT1, YHR210C, YIL175W, YIL174W,
IMA3, YIL168W, RRD1, MCM10, FLX1, RPI1, MOB1, RSM25, SDS3, HOP1, YIL060W, YIL028W, NAS2, IST3, DAL1, LYS1, YPS6, HXT9, HXT8, YJL213W, ECM25, PHO90, CDC6, RBH1, ATG27,
CCT7, GZF3, YJR020W, RAD26, LIA1, OPI3, ADO1, YJR128W, MNS1, DAL5, YJR157W, PRS1, STE3, YKL131W, OAC1, TMA19, AIM26, YKL036C, YKL030W, NAP1, DRE2, MLP1, JLP1, YEH1, RTT109,
UBR2, CCW12, MSL5, PDC5, NCW2, HMX1, YLR235C, CDD1, VPS65, YLR334C, RPP0, DIC1, ORM2, PDP3, PSP2, RCH1, YMR057C, ARG7, NAT4, VBA1, ADE17, SWP1, ATG16, EAR1, YKU70,
HER2, YMR306C-A, ELP6, YMR320W, ERR3, THI12, YNL324W, LEM3, MCK1, YPT11, YNL296W, MRX6, CAF120, ORC5, RTC4, SSB2, YNL208W, YNL203C, YNL198C, NOP13, YNL174W, APC1, SKO1, MEP2, EFM6,
YNL019C, YNR064C, ENB1, MCH4, YOL118C, RRI2, NBA1, RTG1, GAS5, YSP3, YOR008C-A, YOR019W, LEU9, RIO1, DCI1, MSB1, ULS1, YOR203W, MCT1, MKK1, APC5, HNT3, TPO4, SLY41, YOR318C,
YOR365C, KEL3, YPL261C, CIN2, RVB2, YIG1, RPL7B, REV3, TGS1, KIP2, SPO19, MEI5, EEB1, YPL073C, MUK1, ARL3, SRL4, CHL1, RPA135, THP3, MSF1, YPR071W, TKL1, YPR090W, YPR092W,
ISR1, RRG8, MSS18, KRE6, ORC4, CSA1, YPR197C, ARR1, BDH2, GEM1, PTA1, CDC19, YAL037W, FUN26, LDS1, YAR060C, YAR064W, PHO11, BNA4, YBL077W, AAR2, YBL073W, PSY4, URA7, STU1,
PEP1, FUS3, ACH1, PDR3, COQ1, FLR1, OLA1, CSG2, TCM62, FMP23, TAT1, KHA1, NUP82, NFT1, SDC25, YAR009C, IMP21, YER138C, YML045W, HXT12, YJR029W

Microarray analysis - WT vs TF Deletion (indirect evidence; Vizoso-Vázquez 2012, PMID 22189861). Strain BY4741. Condition: Grown in SC medium with defined amino acid supplements and 2% glucose at 30 °C, in Erlenmeyer flasks filled to 40% volume and shaken at 250 rpm. Cells shifted from aerobic to hypoxic conditions at OD600 0.8 by nitrogen bubbling for 3 hours. Transcription factor gene deletion in hypoxic condition. Genes positively regulated (293):
RXT2, YBR209W, PYC2, PCS60, VVS1, MRPS5, REI1, YCL065W, EMC1, PDI1, ATG22, YCR001W, CDC10, PGK1, RBP95, MAK31, BUD23, ARE1, YIH1, EMA35, YCR102W-A, MPH2, YDL242W, GUD1, SSB1,
UGA4, GLE1, YDL186W, AIT1, CDC48, PMT5, MCH1, LHP1, YDL041W, MCD1, YRB1, GAL3, YDR010C, SED1, RLI1, ARX1, YDR112W, YDR114C, SWI5, NUM1, YDR154C, HST4, CPP2, ADR1, YDR269C,
YDR274C, INM2, RTT103, ASP1, YDR360W, CIN10, TRS120, PPM1, THI74, YDR474C, PKH1, GIN4, RBA50, CAB1, FIT1, YDR541C, RAD23, MMS21, PMP2, NUG1, TIR1, GCD11, YER039C-A, SAH1, GPP2,
RPS24A, UBC6, RTT105, KAP123, EMP65, MYG1, CHD1, YFL051C, TUB2, LSB3, IRC7, YFR057W, MIG2, COX13, CDC43, YGL149W, MF(ALPHA)2, HNM1, MNP1, SEC9, SNU71, ACB1, TAM41, ESP1, THI4,
NSR1, CBP4, YPP1, YHB1, SOL4, MES1, ARN2, YHL017W, IPI1, ORC6, MSH1, YHR125W, FUR1, IMP3, PAU14, YIL168W, SDL1, NIT1, AIM20, FKH1, ASG1, SDP1, HOS4, YIL089W, YIL058W,
YIL054W, YIL028W, YIL025C, TIM44, YIL012W, DOT5, SGN1, IST3, MSL1, YIR020C, YJL213W, CBP1, ACO2, YJL195C, ATG36, ASG7, FAR1, RPA34, IRC9, YJL135W, AIM23, ALB1, NCA3, GZF3, YJL017W,
CCT3, RPC17, SUI2, MIR1, DAN1, EBP2, YKL131W, TEF4, PSG1, FBA1, MMO1, CCE1, LAC1, SFT1, MIC60, GPT2, XYL2, BUD20, YLR076C, SUL2, APC9, PDC5, YLR171W, MDL1, NCW2,
YLR339C, FKS1, ADE13, URA4, TSR2, LEU3, IMD4, CGI121, APT1, HXT2, BUD22, MRPL3, ERB1, SNZ1, MGR3, MME1, GCV2, SCJ1, GUA1, CUS1, GTO3, NGL2, GOT1, HER2, PRC1,
GAS1, SNZ2, HXT14, SKP2, YNL195C, SKO1, GIM3, RPC31, TOM22, YNL114C, SUN4, NOP2, PFK27, YOL134C, MDH2, SDD3, PSH1, YOL036W, CMK2, HTZ1, YSP3, YVC1, ADE2, YOR146W, MDM32,
LCB4, ALE1, SER1, LIP5, CAF20, YOR277C, BIL1, YOR309C, PRO2, FRT1, KRE5, YPL277C, PBI1, SPT14, NOG1, SUR1, SWI1, CHL1, TIF6, AGC1, YME1, ATH1, VMA13, UBA3, NVJ2,
YTH1, RGC1, AXL1, RRP9, RRP15, SUE1, CSA1, SKI3, RPC82, YPR196W, RBG1, FUN12, GIP4, MAK16, FUN26, DEP1, SWD1, DFP2, YAR060C, YAR061W, YAR070C, IMD1, SCS22, TEL1, ALG3,
AST1, KIP1, YBL062W, YBL055C, APL3, YBL012C, HIR1, LDB7, CHS2, AAC3, POL30, RTT101, GYP6, SDC25, YAR009C, YJR026W, LYS21, GIP2

Microarray analysis - wt vs TF mutant (indirect evidence; Vizoso-Vázquez 2012, PMID 22189861). Strain S288c. Condition: shift from aerobic to hypoxic growth. Genes positively regulated (238):
SHE3, CCZ1, SMP1, BIT2, APM3, PBN1, GID7, PGS1, YCR006C, CWH43, HTL1, BPH1, HCM1, YCR102C, COX9, RAD28, BTT1, ZIP1, NSE3, RSC3, PFU1, MRX8, YPR1, XRS2, ATO3,
ARO80, ECM11, TFB3, TLG1, VPS72, CYC7, PTP3, UBP9, BOI2, COG3, YER158C, RPH1, RAD3, RGD2, YFH7, DCV1, RRT5, RTF1, ANK1, MDS3, MPT5, YGL177W, YRB30, PCL10, SCS3,
YGL114W, SLD3, NSA1, SPC105, PKP2, MST27, TIF4632, RPN14, YGR011W, KSS1, PRP31, DBF2, SHY1, YGR115C, MEP1, PEX35, HIP1, FYV8, TOS2, PHB2, PHO81, KEL2, SAY1, SNF6, YHL012W,
YHL008C, GPA1, RRP3, TRM5, NMD2, TRA1, KIC1, DMA1, YHR145C, YHR173C, AIM46, SET5, YHR212C, CSM2, TAO3, SPO22, SEC6, YKE4, MND2, DAL2, MNN5, MNN11, CPS1, JJJ2, YUR1,
TRK1, YJL118W, LSB6, SAP185, MAD3, HUL4, APS2, IME1, URA8, SGM1, CBT1, MYO3, YKL107W, BLI1, CSE4, YKL031W, PRP40, YKR032W, HBS1, PRP16, ESL2, ENT4, TEN1, MLO50, NRS1,
FRS1, YLR108C, YPS1, PCD1, UPS1, ADY4, YLR252W, YLR278C, CDA1, CDA2, FBP1, ART10, COX8, CNA1, ECM7, NGK1, RPM2, TDA9, UBX2, YML003W, MVP1, YMR007W, SPO20, CSM3, STB2,
SHH3, YMR122C, CVM1, CLN1, CEF1, COX7, PET111, TRM732, ZDS1, YMR290W-A, VNX1, MSB3, YNL285W, SQS1, SSU72, MRX7, YNL184C, YNL171C, YNL165W, FAR11, SPC98, VAC7, SLM2, ATG3, LRO1,
SMM1, PET494, PTH4, PSK2, IRC10, SIN3, SHE4, VPS5, YOR097C, RTC5, SIA1, SPP2, PUP1, GAC1, SLK19, SPR2, NAT5, YOR292C, YOR296W, MUM3, ISW2, PMT3, TYE7, SOG2, FRE5,
HSP33, HSP32, IQG1, BMS1, CUP9, TRE1, BEM4, PRM4, NOP53, RDS2, COX11, RNY1, VPS30, YPL113C, SSU1, BRO1, PDR12, LGE1, ELC1, NOP4, ISM1, MET31, YPL035C, SNF8, HAT1,
HAA1, MRX21, MCM16, YPR084W, HOB2, YPR147C, TDA6, JIP5, FMT1, TAX4, YHC3, CHM7, YKR104W

Microarray analysis - wt vs TF mutant (indirect evidence; Vizoso-Vázquez 2012, PMID 22189861). Strain S288c. Condition: Hypoxia. Genes negatively regulated (207):
ADH5, PCH2, KTR4, ARO4, MAL31, AAD3, THI13, NPC2, SOK1, BAP3, TAF12, MRPL7, AMD2, VHS1, PAM1, YDR341C, HXT7, EAF1, RVS167, YDR476C, YDR491C, IZH1, YEL067C, AVT2, FRD1,
ANP1, ECM10, GEA2, GLC3, ISC1, YAT2, MIG3, YER034W, TDA2, ALD5, ICP55, TRP2, SPR6, RSP5, COX15, YER152C, BUD27, LPD1, CDC4, VTC2, YFR006W, GCN20, GSY1, ROG3, IRC5,
KEG1, HAP2, ARO8, YGL199C, TIP20, RPL7A, NPY1, SGF73, PUS2, SDS23, OLE1, PNC1, MIG1, PGD1, ERG4, LEU1, PMA1, ECT1, VMA7, ASN2, TPO2, RTS3, PBP1, BUB1, SNG1,
AZR1, SCW4, BIO2, RIM101, OPI1, RPS20, PRS3, STP2, ERG11, ARG4, YHR020W, ERC1, HXT4, HXT5, TRR2, ANS1, SKG6, PEX28, IMD2, VTH1, SIM1, QDR2, SEC24, SLM1, SNP1,
PKP1, FAA3, DAL81, RPS14B, HSP150, YAK1, AVT1, YJR018W, TES1, PXP2, YJR154W, KKQ8, PIR1, PIR3, RPT1, PRR1, MBR1, DEF1, RGT1, IXR1, YKR012C, PRY2, YKR018C, MRS4, YKR075C,
TRZ1, SKG1, UBI4, TPO1, SSA2, PUF3, PSR1, PSR2, IOC2, HOG1, ECM22, CQD2, DBP9, ATG39, MID2, GAS2, RSC2, IMD3, DIF1, ERO1, DAT1, ARG81, GSF2, ARG80, MCM1,
MOT3, ADH3, ILV2, GID8, PFK2, ADH2, CLA4, LYP1, ATG4, NPR1, PSD1, IBD2, CBK1, YCK2, LEU4, MKS1, AQR1, YNL058C, PUL4, ALR1, ITR2, PHM7, ARG1, GAL11, ALG6,
GLO4, TOM6, NRT1, THI80, STE4, SAS5, HES1, VPH1, YTM1, RPS12, ALD4, GDH1, ATF1, YOR387C, PAU21, DIP5, YPL229W, TYW1, NAB3, SVS1, KES1, DBP1, RLM1, YPL044C, MAK3,
ASN1, URN1, ATG13, IML2, PRY1, ZAP1, UBX6

Microarray analysis - wt vs TF mutant (indirect evidence; Vizoso-Vázquez 2012, PMID 22189861). Strain S288c. Condition: Normoxia. Genes negatively regulated (69):
SSE2, LDH1, PET100, HNT2, TSA2, SDC1, IES5, YPI1, IGD1, VID30, BOL2, YGL185C, INO80, MPS2, TYW3, ERV1, NQM1, RME1, CIR1, NAS6, SLH1, YOR1, THP2, TIR3, QCR8,
YJL009W, MUD2, YKL066W, UGP1, TCD2, UFD4, RIC1, FCF2, NYV1, YLR101C, CDC45, PUS5, UPS2, YLR217W, LCB5, SMD2, HRI1, GRX8, SSQ1, YLR428C, DAK1, VPS71, RCF1, YMR086C-A, YIM1,
INP2, PRM15, VID27, CYB5, YNL011C, DUF1, RPB11, CRS5, GET4, GRE1, UIP4, AIM44, FMP30, NOT5, YPR099C, COG4, CUR1, BRN1, HHF1

Microarray analysis - wt vs TF mutant (indirect evidence; Vizoso-Vázquez 2012, PMID 22189861). Strain S288c. Condition: Hypoxia. Genes positively regulated (97):
CWC2, UBC9, MRPL35, SPC110, ERD1, YDR415C, HSP12, SMC2, RPL29, MRX20, AGA2, YGR153W, CYS4, YGR201C, TRX2, SPG1, MUP3, YHR095W, YHR138C, RTT107, UTP9, SLN1, EST3, GTT1, MRPL49,
TPH3, MET3, YJR096W, YUH1, ABM1, MCM22, YKT6, RPL17A, RMA1, SLD2, UTP11, CWP2, CAP1, DID4, VPS51, YKR040C, FMP46, AYT1, YLL053C, AQY2, COF1, LDB18, RAX2, VTA1, IRC20,
ATG23, FMP27, ADI1, VPS20, MTG1, SIP18, MRPL24, ORA1, LIP1, RRG9, CUZ1, YNL109W, YNL105W, SWS2, YNL043C, RPL25, MDY2, NTG2, RCL1, CSI2, SGT2, BUB3, CRC1, GCY1, UBP2,
PEX27, MGE1, FSF1, UAF30, RRG7, SPS4, SFG1, YOR338W, TFB6, SCP1, YAR1, ENV7, ALG5, MIY2, CBC2, LEE1, EGD1, TFB4, YPR126C, ANT1, SCD6, MAD2

Microarray analysis - WT vs TF Deletion (indirect evidence; Vizoso-Vázquez 2018, PMID 29449612). Strain W303a. Condition: Grown overnight in complete SD medium with specific amino acid supplements and 2% glucose, then diluted to OD600 0.4 in fresh medium and cultured at 30 °C with shaking until mid-log phase (OD600 0.6). Transcription factor gene deletion. Genes positively regulated (1463):
PAU8, TIM12, PHO5, YMC2, VID24, SND3, IML3, SHE3, CCZ1, HSL7, CKS1, SUP45, CNS1, AMN1, YSY6, EXO5, ARL1, SEC66, SWD3, RPS6B, NTC20, RPS9B, RPL21A, YBR197C, MET8,
TDP1, SWC5, ABD1, PRP5, ENP1, HIS7, DUT1, YBR259W, TAE1, REI1, EFM2, PPS1, PAF1, CTP1, PCA1, PHO89, VAC17, GID7, GFD2, HBN1, YCL021W-A, GBP2, SGF29, STP22, LDB16,
PGS1, YCL002C, YCL001W-A, DFP3, SAT4, RBP95, SRD1, HTL1, RPS14A, RBK1, BUD23, ARE1, ACL1, PWP2, YIH1, TAH1, BUD31, HCM1, RSA4, PTC6, AHC2, TUP1, YCR087C-A, FIG2, YCR099C,
YCR102C, RDS1, AAD3, COS7, ADY3, YPD1, BRE4, PTP1, HO, GCS1, WHI4, CDC13, TIM22, NOP6, CWC2, NHP2, GLE1, YCX1, MRPL11, TRM8, GGC1, ASF2, RPL35A, RBS1, YDL186W,
RPL41A, INH1, PCL9, YDL177C, PAR32, UGA3, NRP1, CMR1, CLB3, YDL144C, RGT2, RPL35B, RPL41B, SRF1, HEM25, YDL114W, RRP42, NSE4, QRI7, ASM4, SUB2, RPS16B, RPL13A, RXT3, BDF2,
UBC9, SYO1, RPS29B, TSR1, RAD59, PSA1, SLC1, LHP1, PRM7, SLM3, RTK1, GPD1, NOP1, YDL012C, ATP16, NHP10, YRB1, RAD57, SOK1, SNQ2, RPL4B, DAD1, DAS2, RPS11A, MRH1,
LYS14, EHD3, KRS1, ENA2, ENA1, RSM10, YDR042C, BAP3, HEM12, RPS13, IPT1, PPH3, RAD55, STN1, RRP1, ILT1, DNF2, ARX1, TRS85, FOB1, TRM1, KIN1, INO2, SWF1, MKC7,
EKI1, CPR1, RPA14, SSY1, TRM82, SND1, RVB1, HST4, RKM2, EBS1, UME6, CPP2, YDR222W, HTA1, COX20, HEM1, FMN1, PRP28, MNN10, MET32, EXG2, AKR1, MTH1, RRP45, HRQ1,
BFR2, RSC3, TFB1, ASP1, TIM11, UTP4, YCG1, SWR1, HXT3, ATP22, TRP4, BCP1, SEM1, CDC40, YPR1, DXO1, FRQ1, BCS1, RGA2, RPP2B, ATO3, SAC7, UTP5, DIT2, RPB7,
STE14, RRP17, ERD1, RPL12B, HKR1, BNA7, TIF35, CYM1, YDR444W, ADA2, RPS18A, YHP1, PFA5, MFA1, RMT2, SDC1, RPL27B, SNM1, RIB3, PAC11, PUF6, EMI1, YDR514C, RBA50, HLR1,
CAB1, FIT1, STL1, PAU10, YDR544C, YRF1-1, YEL077C, YEL075C, YEL073C, DLD3, CAN1, RPL12A, MAK10, TCA17, GLY1, IES6, GDA1, UTR2, UTR4, ANP1, HYP2, MCM3, SPF1, BUD16, SNU13,
YEL025C, YEL023C, TIM9, GTT3, NPP2, GCN4, YEA6, BIM1, ISC1, ARB1, HVG1, YER039C-A, GLN3, ACA1, TPA1, HIS1, FCY2, RPL34A, GPP2, THO1, VHR2, RNR1, RPS24A, YER076C, SER3,
SBH1, DOT6, IES5, RAD51, RPS8B, GLE2, FLO8, SPR6, SLX8, RPL23B, SHO1, LCP5, COM2, RPS26B, PMD1, YER137C, YER138W-A, LSM5, SCC4, SPT15, PEA2, UBP3, YER152C, PET122, OXA1,
BUR6, ISC10, TOG1, YER186C, YER187W, YER189W, YRF1-2, YFL066C, YFL065C, YFL064C, SNO3, AAD16, AAD6, EMP47, RGD2, RPO41, RPL22B, GYP8, STE2, BST1, FRS2, MDJ1, MSH4, SPB4, SAD1,
GSY1, CDC14, MET10, RRT5, RPL29, PHO4, IRC5, OSW7, IRC7, PAU11, MNT2, ADH4, ZRT1, HXK2, RAI1, TAD1, DOC1, MTO1, ADE57, VRG4, KIP3, CLG1, VAM7, NCS6, MIG2,
TOS3, SAE2, NUP49, SPO74, HUR1, PMR1, SUT1, CWC23, SOH1, RPS2, CDC20, RMD9, RPL28, YGK1, PAN2, LIF1, DBP3, RPL7A, RPB9, MNP1, MRH4, PUS2, RAD6, SDS23, TYW3,
AGA2, RPL24A, RPL30, CGR1, SCW11, PIB2, PUF4, PDR1, PMA1, CDH1, ECT1, MSB2, DPC29, THG1, IMO32, TIM21, RPL26B, YGR054W, MUP1, LST7, ERG25, COX18, SPT4, SMD1, PEX8,
SLX9, RRP46, RPS23A, NUP57, MEP1, PPT1, UTP8, SYF2, TPO2, CHO2, NSR1, PUS6, PSD2, RBG2, ATF2, YPP1, PCT1, MVB12, SER2, YGR210C, RPS0A, RSM27, TOS2, YHB1, PEX21,
SDA1, NOP19, MTM1, TNA1, BUD32, MES1, FOL2, HUA1, UPA1, PAU12, YRF1-3, YHL050C, YHL049C, ARN2, PAU13, ARN1, RPL8A, OCA5, YHL026C, NPR3, MCO14, RPS20, PRS3, STE20, OSH7,
GPA1, TIM10, RPL27A, YHR020W, ECM12, YHR022C, MAS2, THR1, RRM3, ERC1, BRL1, BCD1, SRB2, YHK8, MED6, SSF1, PCL5, YHR078W, IRE1, SAM35, STE12, IPI1, NAM8, GAR1, MSR1,
HXT4, HXT1, HXT5, UBA4, DMA1, COX23, YHS7, FUR1, RPL42B, DSE2, RPC10, IMP3, SKG6, PEX28, MTC6, REC104, YAP1801, SOL3, THP2, DBP8, NMD3, ENO2, STB5, PTH1, CTF8,
MDM31, UTP9, AIM46, MNL1, SCH9, SKN7, PHO12, YHR217C, YHR218W, YHR219W, YIL177C, PAU14, YIL165C, SUC2, AIM20, VPR1, RPL40A, PAN6, REV7, FLX1, RPL16A, RRT14, STH1, QDR2, RHO3,
POR2, HPM1, SEC24, MOB1, DPH1, YIL102C, SGA1, BMT5, YIL092W, AIR1, RCI37, SER33, RPS24B, YRB2, SNP1, VHR1, GPP1, RPL34B, SYG1, MET30, PIG2, ULP2, EMA17, YKE4, TIM44,
HIS6, RPL2B, SNL1, BAR1, FAA3, YIA6, MSL1, SQT1, FLO11, MRS1, DAL81, YVH1, DAL3, YJL225C, PAU1, OPT1, ELO1, CDC6, RPS22A, GON7, MNN11, RPL17B, TPK1, FAR1, RPA34,
MRS3, GCD14, ALB1, YJL118W, CCT7, GZF3, PRM10, YJL107C, PAM16, MEF2, GSH1, MRPL49, BCK1, RRN7, RPC17, NOP9, MRX12, SAG1, POL31, YJR015W, BNA1, URB2, POL32, TAH11, RAD7,
KCH1, APS2, CBF1, NTA1, RPA12, LIA1, MIR1, STE18, BUD4, JJJ3, ADO1, LIH1, CPA2, YJR115W, JHD2, RPS5, YJR124C, NMD5, MET5, HMS2, BAT2, DAN4, DAL5, COS5, FRE2,
TRP3, STE6, PTK1, MIA40, DPH2, PRS1, LST4, EBP2, NNK1, KDX1, RPS27A, AVT3, RPC25, RMA1, PMU1, RAD27, ABF1, KTI12, HAP4, YKL106C-A, AAT1, HSL1, UTP11, CWP1, TEF4,
DHR2, NUP100, ASK1, PHD1, RGT1, UGP1, IXR1, TFA1, SKA1, MFI2, PUT3, MRT4, SFT1, RPL14A, MET14, YKR005C, MRPL13, ALY1, DBP7, RPC37, GCN3, SPO14, CAF4, KAE1, SHB17,
UIP5, YKR045C, TRK2, RPS21A, KTR2, MET1, YKR075C, RPF2, PRP16, SRP40, RPL40B, YLL067C, YLL066C, PAU18, AYT1, MHT1, MMP1, FRE6, RPL8B, ENT4, GRC3, RIX7, IRC19, GPI13, KNS1,
PUF3, SOF1, NOC3, NSE1, PPR1, YEH2, IRC25, SDO1, IZH3, RPL15A, NFG1, YLR046C, RPS0B, FCF2, SPT8, ERG3, RPL22A, BMT6, SND2, LAM6, RFU1, BUD20, ALT1, XDJ1, SUL2,
IOC2, KIN2, MIM2, SEN2, YLR108C, MSL5, DIP2, ZRT2, RKM5, DPH6, ASP3-1, YLR156W, ASP3-2, ASP3-3, YLR159W, ASP3-4, YLR161W, UPS2, YLR179C, RPL37A, EMG1, PEX13, NCW2, ATG38, TUB4,
FRE1, COA4, UTP13, UCC1, ADY4, EST1, TOP3, ARV1, MAP1, CDD1, ERF2, YPT6, RPS28B, PDR8, YSH1, YLR278C, NNT1, CTS1, YLR287C, GSP1, EXG1, MET17, SPH1, NKP2, MMS22,
NMA1, MID2, RPS25B, DIC1, ADE13, YLR363W-A, GRX8, ELO3, NAM2, IKI3, RPS29A, CST9, AFG2, DUS3, SFP1, SEI1, DUS4, RPL31B, BLS1, UTP21, CTR3, INA1, VPS36, TDA5, CRN1,
TSR2, RPL6B, SST2, YLR460C, PAU4, YLR462W, YRF1-4, YRF1-5, YML133C, RSC9, PHO84, GTR1, ATR1, DAT1, YML108W, PML39, MDM1, CAC2, TAF13, YML096W, UFO1, TDA9, DUS1, BET5, HMG1,
RPS1B, GAL80, PRM6, LFT1, YOX1, RPS18B, RPS17A, NSE5, APT1, YML018C, TRM9, RAD33, VRL1, MIX17, PLB2, ANY1, HXT2, CLU1, YMR013W-A, SOK2, STB4, HOF1, IMP2, CCS1, ARG80,
BUB2, FET3, RIM9, AVO2, NAT4, MOT3, CTF18, NAM7, YMR085W, VBA1, UTP15, YKU80, SPC24, RPL15B, PKR1, SAS2, DPI35, CIN4, NUP53, YMR158C-A, ATG16, EAR1, CTL1, RGM1, SGS1,
RPL36A, ICY1, CIK1, HFA1, MGL2, SKY1, RPS10B, RNA1, TAF9, CUS1, YHM2, RPL20A, GTO3, TRM732, YMR265C, RSN1, LCB1, PSE1, UPA2, DIA1, YMR317W, YMR321C, YRF1-6, YNL338W, SNO2,
MDJ2, DAL82, EMW1, SKP2, YPT11, RPS19B, TRF5, CLA4, WSC2, POP3, PRM1, MET2, BOR1, BSC4, FOL1, RTC4, RPA49, CWC25, SLA2, CSL4, PDR16, JJJ1, POP1, PPN2, RAP1,
MER1, RTT106, WHI3, CHS1, DUG3, YNL190W, SWT21, IPI3, RPS3, IBD2, YNL162W-A, RPL42A, PGA1, IGO1, GIM3, INN1, MFA2, MEP2, YNL134C, NAF1, RPC19, NOP15, YNL108C, INP52, RAS2,
RPS7B, YNL095C, APP1, TCB2, NIS1, IMP4, MSK1, RNH201, AQR1, YNL058C, MSG5, SFB2, YNL046W, YNL034W, EFM6, FAP1, RCM1, YNL018C, RLP7, SWM2, PRP2, URK1, YNR014W, SMM1, TIM23,
ATP23, BUD17, ZNG1, PPG1, RSM19, DBP6, MRX15, AGA1, TRM112, NOG2, HOL1, YNR068C, COS10, PAU6, AAD15, BDS1, PAU20, ENB1, ZPS1, RRP40, ARG8, BSC6, PFK27, YOL131W, ALR1,
TRM13, TRM11, RPS19A, RPL18A, MSB4, WSC3, NDJ1, ITR2, WRS1, TRM10, SPO21, REX4, BRX1, MDM20, NUF2, HST1, RTG1, RIB2, MET22, APM4, PRS5, SPE2, NOP12, RPP2A, YOL036W,
YOL029C, TAT2, TOS7, YOL014W, PLB3, SIN3, RRP6, UTP23, TIR2, AUS1, ROD1, SFM1, HST3, BUB3, DFG16, HMS1, YOR062C, YNG1, SGO1, RTS2, BUD21, ATX2, LPX1, TMA46, RKI1,
RPS7A, NUP1, RAS1, RGS2, LEU9, TRS33, RPO31, IAH1, ADE2, AFI1, ORT1, SIA1, SFL1, THI80, ELG1, PNO1, SPP2, PDR5, MTR10, PNS1, YRR1, SWT1, GLN4, LCB4, YRM1,
DCI1, THI72, LIP5, MRM1, HIS3, GEP3, NOC2, PTP2, STE4, RPB8, HER1, RPL33B, DFR1, SSP2, PUS7, ENV9, PAC1, FSF1, YTM1, TPO4, CAF20, YOR283W, HUA2, RPS10A, RRS1,
YOR302W, CPA1, BIL1, RRG7, MCH5, RPL20B, SFG1, HSH49, SNC2, PDR10, MIP1, MRS2, TEA1, RPA43, YOR342C, TYE7, REV1, CIN1, SOG2, VTS1, SCP1, RPS12, MRS6, ATF1, RDR1,
YOR389W, FEX1, YRF1-7, FEX2, YPL278C, YPL277C, SAM3, SAM4, DIM1, THI21, HFI1, RBD2, YPL229W, ALG5, NEW1, FLC1, THI6, PUS1, NIP7, HRR25, ETL1, RPL7B, RSA1, GUP2, MRN1,
RTT10, SPT14, MEX67, CDC60, TGS1, PRP46, RPL33A, GIP3, COX11, TBF1, PEX25, YPL108W, ELP4, RPS6A, RLM1, SEN54, RPL21B, GPI2, YPL068C, RGL1, ALD6, PDR12, SUR1, LGE1, DIG1,
NOP4, ISM1, MET31, YFS1, TRM44, SUV3, SKS1, RMI1, VTC3, CTF19, IRC15, CHL1, SNF8, HAT1, SUT2, DSS4, EAF3, YME1, NTO1, ARP7, RPL43A, MCM16, TAH18, NHP6A, ARO7,
FCY1, ROX1, ISA2, HOS1, YPR071W, MRPL51, RPL11A, COG4, RPC40, ALE2, RGC1, RRG8, THI22, ANT1, NAT3, RPS23B, RRP9, MEP3, NOC4, ASN1, MAY24, TPO3, MET16, NUT2, JIP5,
BSP1, VPS4, CSA1, PRP4, PZF1, RPO26, RPC82, OPT2, YPR202W, YPR203W, BDH2, ECM1, ERV46, CDC24, CYC3, MYO4, FRT2, MAK16, ATS1, SPO7, EFB1, VPS8, SEN34, PHO11, YBL113C,
YBL111C, YBL109W, PAU9, YBL107W-A, SRO77, ECM21, MRX3, ROX3, RPL32, RPL23A, HOI1, NUP170, AAR2, RPS8A, KTI11, YEL1, FUI1, URA7, RIB1, HEK2, SHE1, YBL028C, RPL19B, HAP3, POP8,
RRN6, FMT1, LAA2, HIR1, SLA1, LDB7, PDR3, UTP20, HTB2, RER2, DSF2, FLR1, GAL7, GAL1, FUR4, YPK3, RKM3, HMT1, RPS11B, REB1, YRO2, PRP6, AKL1, CNM1, ECM2,
NRG2, PFF1, SLM4, TEC1, TOK1, SRS2, TAX4, PRY1, ARG2, UTP18, MRPL8, LAS21, MTR4, UBX6, NSP1, YPR204W, YBR196C-A, YCL019W, YBR298C-A, TYC1, YDR034C-D, YBL005W-B, YDR034C-C, YDR098C-B, YDR098C-A,
YDR170W-A, YDR210C-C, YDR210W-A, YDR261C-C, YDR316W-B, YDR316W-A, YDR365W-B, YDR365W-A, LYS20, YER160C, YER053C-A, YER138C, YER137C-A, YER159C-A, YFL002W-A, YGR161C-D, YFL041W-A, YGR027W-B, YGR038C-A, YGR038C-B, YAR010C, YGR027W-A, YGR109W-B, YGR109W-A, YGR161C-C,
YGR240C-A, NBL1, YIL080W, YIL082W-A, CMI7, YJR027W, YJR028W, YJR026W, YLR157C-B, YKL096C-B, YKL068W-A, LYS21, YLL066W-B, YLR035C-A, YLR157C-A, RRT15, YLR227W-B, YLR227W-A, YLR256W-A, YLR285C-A, YLR410W-A, YML045W, YLR466C-B, YML039W, YML040W,
YMR030W-A, YMR045C, YMR230W-A, YNL284C-A, YNL284C-B, AMK1, YNL054W-A, SLO1, YOL103W-B, YOL103W-A, YOL097W-A, YOR032W-A, YOR142W-B, YOR142W-A, YOR192C-A, YOR343W-B, YOR343W-A, YRF1-8, YPL257W-A, YPL257W-B, YPR158C-D, YPL152W-A, YPL119C-A, YPR137C-B, YPR137C-A,
YPR158C-C, YPR158W-A, YBL005W-A, YBR012W-A, YBL071C-B, MNC1, YBR072C-A, YJL077W-B, SNR73, YBR012W-B, YCL020W, YDR210C-D, YDR210W-B, YDR261C-D, YDR261W-A, YDR261W-B, YFL002W-B, YGR161W-A, YGR161W-B, YHR214C-B, YHR214C-C, YJR029W, YLR410W-B, YML045W-A, YMR046C,
YMR050C, YMR051C, YNL054W-B, YOR192C-B, YOR192C-C, YPR158W-B, YPR159C-A, YBL100W-A, YBL100W-B, YLR157W-D, YLR157W-E, YIL082W, YIL047C-A

Microarray analysis - WT vs TF Deletion (indirect evidence; Vizoso-Vázquez 2018, PMID 29449612). Strain W303a. Condition: Grown overnight in complete SD medium with specific amino acid supplements and 2% glucose, then diluted to OD600 0.4 in fresh medium and cultured at 30 °C with shaking until mid-log phase (OD600 0.6). Cisplatin treatment (600 μM in DMSO), incubated for 4 hours at 30 °C in the dark with agitation. Transcription factor gene deletion. Genes positively regulated (1006):
PAU8, PHO5, YMC2, VID24, LYS2, SHE3, CKS1, SUP45, CNS1, AMN1, EXO5, SEC66, SWD3, SMP1, NTC20, YBR197C, MET8, YBR220C, TDP1, ABD1, HIS7, YBR259W, TAE1, REI1, PPS1,
CTP1, SUL1, PHO89, VAC17, KAR4, SPB1, GFD2, HIS4, BIK1, FUS1, YCL021W-A, LDB16, PGS1, YCL002C, CIT2, SRD1, RHB1, BUD23, ACL1, THR4, PWP2, TAH1, BUD31, HCM1, RSA4,
TUP1, FIG2, YCR101C, YCR102C, RDS1, AAD3, COS7, YPD1, GYP7, BRE4, HO, GCS1, TIM22, CWC2, NHP2, ACK1, GGC1, RBS1, INH1, YDL144C, RGT2, KIN28, ASM4, LUC7, RPS16B,
RXT3, BDF2, SYO1, RPS29B, RAD59, PSA1, STP4, PRP11, PRM7, BSC1, PUS9, SLM3, DIA3, NOP1, YDL012C, DAD1, MRH1, LYS14, ARO3, KRS1, YDR042C, BAP3, HEM12, RRP1, ILT1,
DNF2, ARX1, TRS85, TRM1, SWF1, MRX16, YCF1, CPR1, RPA14, TRM82, RVB1, HST4, RKM2, EBS1, UME6, CPP2, YDR222W, HTA1, PRP28, EXG2, MTH1, RRP45, BFR2, RSC3, GIC2,
ASP1, TIM11, UTP4, YDR341C, HXT3, TRP4, ESC2, CDC40, ARO10, RPP2B, ATO3, UTP5, URH1, STE14, GPI19, ECM11, ADA2, RPS18A, PFA5, MFA1, RMT2, SNM1, RIB3, PAC11, PUF6,
GMC1, YDR514C, RBA50, HLR1, PAU10, YDR544C, YRF1-1, YEL077C, YEL073C, DLD3, CAN1, PCM1, RPL12A, TCA17, IES6, GDA1, UTR2, MCM3, SPF1, BUD16, SNU13, YEL025C, MMS21, GTT3, NPP2,
GCN4, PMI40, ISC1, HVG1, GLN3, ACA1, HOM3, HIS1, FCY2, FCY21, GPP2, VHR2, RNR1, ALD5, PTP3, YER076C, SER3, SBH1, DOT6, IES5, RPS8B, GLE2, FLO8, RPL23B, SHO1,
DSE1, LCP5, RPS26B, PMD1, YER138W-A, SPT15, UBP3, YER152C, PET122, OXA1, BUR6, TOG1, YER187W, YRF1-2, AAD16, AAD6, RGD2, OTU1, GYP8, STE2, FRS2, YFR012W-A, GSY1, HIS2, ULI1,
RPL2A, OSW7, IRC7, PAU11, ADH4, ZRT1, HXK2, TAD1, DOC1, MTO1, ADE57, VRG4, CLG1, VAM7, NCS6, MIG2, ARO8, GCN1, STR3, NUP49, SUA5, ARI1, CDC43, ARO2, CEG1,
SCS3, RPS2, PRP43, ARO5, USE1, NUP145, LIF1, RPL7A, PUS2, PYC1, TYW3, RPL24A, RPL30, SCW11, PMA1, NMA2, MCY1, RPL26B, YGR054W, MUP1, ERG25, PEX8, NUP57, MEP1, PPT1,
ASN2, UTP8, TPO2, ENP2, CHO2, MTR3, NSR1, PSD2, ERG1, ATF2, PCT1, ADE3, SER2, YGR210C, RTA1, YHB1, PEX21, SDA1, MTM1, TNA1, SAY1, MES1, FOL2, UPA1, PAU12,
YRF1-3, YHL050C, PAU13, RPL8A, SNF6, NPR3, RPS20, GPA1, YHR020W, THR1, BCD1, SRB2, DDE1, INM1, SSZ1, SSF1, PCL5, SAM35, STE12, IPI1, NAM8, RPF1, HXT1, HXT5, GEP4,
KIC1, EPT1, YHS7, FUR1, ARO9, SPS100, CRP1, IMP3, REC104, YAP1801, SOL3, THP2, DBP8, NMD3, ENO2, FMO1, CTF8, MNL1, SKN7, PHO12, YHR217C, YHR219W, YIL177C, PAU14, VPR1,
PAN6, FLX1, RPL16A, RRT14, STH1, QDR2, POR2, SEC24, YIL092W, AIR1, SER33, RPS24B, YIL067C, SNP1, VHR1, GPP1, RPL34B, SYG1, PIG2, TED1, YKE4, FAF1, RPL2B, BAR1, PRI1,
SQT1, MRS1, DAL81, YVH1, DAL3, GTT1, YJL225C, PAU1, IMA5, OPT1, ACO2, RPS22A, GON7, RPL17B, FAR1, RPA34, MRS3, PBS2, ALB1, YJL118W, CCT7, GZF3, PRM10, MEF2, GSH1,
RNR2, RRN7, RPC17, SAG1, YJR015W, BNA1, GEF1, URB2, TAH11, CYC1, BFA1, KCH1, MNN14, NTA1, JJJ3, ADO1, LIH1, CPA2, JHD2, YJR124C, STR2, NMD5, HMS2, BAT2, DAL5,
COS5, TRP3, UBA1, STE6, CBT1, DPH2, PRS1, LST4, EBP2, KDX1, RCN1, LTV1, PMU1, VPH2, ABF1, HAP4, AAT1, HSL1, UTP11, CWP1, TEF4, DHR2, OSI1, NUP100, PHD1,
RGT1, UGP1, IXR1, MAE1, MFI2, MRT4, SFT1, YKR005C, RPC37, CAF4, KAE1, SHB17, UIP5, TRK2, KTR2, RPF2, SRP40, PTR2, YLL067C, YLL066C, PAU18, AYT1, FRE6, RPL8B, ENT4,
GRC3, RIX7, GPI13, PUF3, SOF1, NOC3, YEH2, RPL15A, YLR046C, FRE8, FCF2, SPT8, ERG3, RPL22A, BMT6, SND2, RFU1, ARP6, ALT1, SUL2, IOC2, KIN2, ICT1, SEN2, YPS3,
